Transport, extracellular in Saccharomyces cerevisiae S288C (part 1 of 2)
Subsystem of OptFlux repository model iIN800, a genome-scale metabolic model of Saccharomyces cerevisiae S288C. It holds 303 reactions and 82 genes.

1. Fatty acid permease (Uc10_)
   decanoic acid_C10H20O2 [extracellular] → decanoic acid_C10H20O2 [cytosol]

2. Fatty acid permease (Uc12_)
   lauric acid_C12H24O2 [extracellular] → lauric acid_C12H24O2 [cytosol]

3. Galactose transporter (GAL2_2)
   D-galactose_C6H12O6 [extracellular] → D-galactose_C6H12O6 [cytosol]
   Genes: GAL2 [YLR081W]

4. Histidine permease (HIP1)
   H(+) [extracellular] + L-histidine_C6H9N3O2 [extracellular] ⇌ L-histidine_C6H9N3O2 [cytosol]
   Genes: HIP1 [YGR191W]

5. Valine/tyrosine/tryptophan amino-acid permease (VAP1_2)
   H(+) [extracellular] + L-histidine_C6H9N3O2 [extracellular] ⇌ L-histidine_C6H9N3O2 [cytosol]
   Genes: TAT1 [YBR069C]

6. General amino-acid permease GAP1 (GAP1_9)
   H(+) [extracellular] + L-histidine_C6H9N3O2 [extracellular] ⇌ L-histidine_C6H9N3O2 [cytosol]
   Genes: GAP1 [YKR039W]

7. General amino acid permease AGP1 (AGP1_5)
   H(+) [extracellular] + L-histidine_C6H9N3O2 [extracellular] ⇌ L-histidine_C6H9N3O2 [cytosol]
   Genes: AGP1 [YCL025C]

8. Basic amino-acid permease (ALP1)
   H(+) [extracellular] + L-arginine_C6H14N4O2 [extracellular] ⇌ L-arginine_C6H14N4O2 [cytosol]
   Genes: ALP1 [YNL270C]

9. General amino-acid permease GAP1 (GAP1_3)
   H(+) [extracellular] + L-arginine_C6H14N4O2 [extracellular] ⇌ L-arginine_C6H14N4O2 [cytosol]
   Genes: GAP1 [YKR039W]

10. Arginine permease (CAN1_1)
   H(+) [extracellular] + L-arginine_C6H14N4O2 [extracellular] ⇌ L-arginine_C6H14N4O2 [cytosol]
   Genes: CAN1 [YEL063C]

11. Transport of deoxyuridine, extracellular (U190_)
   H(+) [extracellular] + deoxyuridine_C9H12N2O5 [extracellular] → deoxyuridine_C9H12N2O5 [cytosol]

12. Carboxylic acid transporter protein homolog (JEN1_2)
   H(+) [extracellular] + pyruvate_C3H4O3 [extracellular] ⇌ pyruvate_C3H4O3 [cytosol]
   Genes: JEN1 [YKL217W]

13. Carboxylic acid transporter protein homolog (JEN1_1)
   H(+) [extracellular] + (R)-lactate_C3H6O3 [extracellular] ⇌ (R)-lactate_C3H6O3 [cytosol]
   Genes: JEN1 [YKL217W]

14. High-affinity hexose transporter HXT6 (HXT3_1)
   alpha-D-glucose_C6H12O6 [extracellular] → alpha-D-glucose_C6H12O6 [cytosol]
   Genes: HXT3 [YDR345C]

15. High-affinity hexose transporter HXT6 (HXT3_2)
   D-fructose_C6H12O6 [extracellular] → D-fructose_C6H12O6 [cytosol]
   Genes: HXT3 [YDR345C]

16. High-affinity hexose transporter HXT6 (HXT3_3)
   alpha-D-mannose_C6H12O6 [extracellular] → alpha-D-mannose_C6H12O6 [cytosol]
   Genes: HXT3 [YDR345C]

17. High-affinity potassium transport protein (TRK1)
   H(+) [extracellular] + potassium [extracellular] ⇌ potassium [cytosol]
   Genes: TRK1 [YJL129C]

18. General alpha-glucoside permease (MAL11)
   H(+) [extracellular] + maltose_C12H22O11 [extracellular] → maltose_C12H22O11 [cytosol]
   Genes: MAL11 [YGR289C]

19. Transport of fatty acids, extracellular (U2081_)
   tetradecanoyl-9-ene acid [extracellular] → tetradecanoyl-9-ene acid [cytosol]

20. Maltose permease MAL31 (MAL31)
   H(+) [extracellular] + malate_C4H6O5 [extracellular] ⇌ malate_C4H6O5 [cytosol]
   Genes: MAL31 [YBR298C]

21. a-ketoglutarate/malate translocator, extracellular (U155_)
   malate_C4H6O5 [extracellular] + 2-oxoglutarate_C5H6O5 [cytosol] ⇌ malate_C4H6O5 [cytosol] + 2-oxoglutarate_C5H6O5 [extracellular]

22. Transport of a-ketoglutarate, extracellular (U213_)
   H(+) [extracellular] + 2-oxoglutarate_C5H6O5 [extracellular] ⇌ 2-oxoglutarate_C5H6O5 [cytosol]

23. Alpha-glucosides permease MPH2/3 (MPH3)
   H(+) [extracellular] + maltose_C12H22O11 [extracellular] → maltose_C12H22O11 [cytosol]
   Genes: MPH3 [YJR160C]

24. Alpha-glucosides permease MPH2/3 (MPH2)
   H(+) [extracellular] + maltose_C12H22O11 [extracellular] → maltose_C12H22O11 [cytosol]
   Genes: MPH2 [YDL247W]

25. Transport of nucleosides and deoxynucleoside, extracellular (U197_)
   H(+) [extracellular] + deoxyguanosine_C10H13N5O4 [extracellular] → deoxyguanosine_C10H13N5O4 [cytosol]

26. Myo-inositol transporter 2 (ITR2)
   H(+) [extracellular] + myo-inositol_C6H12O6 [extracellular] → myo-inositol_C6H12O6 [cytosol]
   Genes: ITR2 [YOL103W]

27. Myo-inositol transporter 1 (ITR1)
   H(+) [extracellular] + myo-inositol_C6H12O6 [extracellular] → myo-inositol_C6H12O6 [cytosol]
   Genes: ITR1 [YDR497C]

28. Transport of nucleosides and deoxynucleoside, extracellular (U198_)
   H(+) [extracellular] + deoxyadenosine_C10H13N5O3 [extracellular] → deoxyadenosine_C10H13N5O3 [cytosol]

29. Putative thiamine transporter YOR071C (YOR071C)
   H(+) [extracellular] + thiamin_C12H17N4OS [extracellular] → thiamin_C12H17N4OS [cytosol]
   Genes: NRT1 [YOR071C]

30. Valine/tyrosine/tryptophan amino-acid permease (TAT1_4)
   H(+) [extracellular] + L-tyrosine_C9H11NO3 [extracellular] ⇌ L-tyrosine_C9H11NO3 [cytosol]
   Genes: TAT1 [YBR069C]

31. Tryptophan permease (TAT2_6)
   H(+) [extracellular] + L-tyrosine_C9H11NO3 [extracellular] ⇌ L-tyrosine_C9H11NO3 [cytosol]
   Genes: TAT2 [YOL020W]

32. General amino acid permease AGP1 (AGP1_10)
   H(+) [extracellular] + L-tyrosine_C9H11NO3 [extracellular] ⇌ L-tyrosine_C9H11NO3 [cytosol]
   Genes: AGP1 [YCL025C]

33. Valine amino-acid permease (BAP3_7)
   H(+) [extracellular] + L-tyrosine_C9H11NO3 [extracellular] ⇌ L-tyrosine_C9H11NO3 [cytosol]
   Genes: BAP3 [YDR046C]

34. Valine/tyrosine/tryptophan amino-acid permease (VAP1_6)
   H(+) [extracellular] + L-tyrosine_C9H11NO3 [extracellular] ⇌ L-tyrosine_C9H11NO3 [cytosol]
   Genes: TAT1 [YBR069C]

35. General amino-acid permease GAP1 (GAP1_16)
   H(+) [extracellular] + L-tyrosine_C9H11NO3 [extracellular] ⇌ L-tyrosine_C9H11NO3 [cytosol]
   Genes: GAP1 [YKR039W]

36. Leu/Val/Ile amino-acid permease (BAP2_7)
   H(+) [extracellular] + L-tyrosine_C9H11NO3 [extracellular] ⇌ L-tyrosine_C9H11NO3 [cytosol]
   Genes: BAP2 [YBR068C]

37. Valine/tyrosine/tryptophan amino-acid permease (TAT1_5)
   H(+) [extracellular] + L-threonine_C4H9NO3 [extracellular] ⇌ L-threonine_C4H9NO3 [cytosol]
   Genes: TAT1 [YBR069C]

38. General amino acid permease AGP1 (AGP1_13)
   H(+) [extracellular] + L-threonine_C4H9NO3 [extracellular] ⇌ L-threonine_C4H9NO3 [cytosol]
   Genes: AGP1 [YCL025C]

39. High-affinity glutamine permease (GNP1_7)
   H(+) [extracellular] + L-threonine_C4H9NO3 [extracellular] ⇌ L-threonine_C4H9NO3 [cytosol]
   Genes: GNP1 [YDR508C]

40. General amino-acid permease GAP1 (GAP1_19)
   H(+) [extracellular] + L-threonine_C4H9NO3 [extracellular] ⇌ L-threonine_C4H9NO3 [cytosol]
   Genes: GAP1 [YKR039W]

41. Valine/tyrosine/tryptophan amino-acid permease (TAT1_2)
   H(+) [extracellular] + L-leucine_C6H13NO2 [extracellular] ⇌ L-leucine_C6H13NO2 [cytosol]
   Genes: TAT1 [YBR069C]

42. Valine amino-acid permease (BAP3_3)
   H(+) [extracellular] + L-leucine_C6H13NO2 [extracellular] ⇌ L-leucine_C6H13NO2 [cytosol]
   Genes: BAP3 [YDR046C]

43. Valine/tyrosine/tryptophan amino-acid permease (VAP1_4)
   H(+) [extracellular] + L-leucine_C6H13NO2 [extracellular] ⇌ L-leucine_C6H13NO2 [cytosol]
   Genes: TAT1 [YBR069C]

44. High-affinity glutamine permease (GNP1_4)
   H(+) [extracellular] + L-leucine_C6H13NO2 [extracellular] ⇌ L-leucine_C6H13NO2 [cytosol]
   Genes: GNP1 [YDR508C]

45. General amino acid permease AGP1 (AGP1_7)
   H(+) [extracellular] + L-leucine_C6H13NO2 [extracellular] ⇌ L-leucine_C6H13NO2 [cytosol]
   Genes: AGP1 [YCL025C]

46. General amino-acid permease GAP1 (GAP1_11)
   H(+) [extracellular] + L-leucine_C6H13NO2 [extracellular] ⇌ L-leucine_C6H13NO2 [cytosol]
   Genes: GAP1 [YKR039W]

47. Leu/Val/Ile amino-acid permease (BAP2_3)
   H(+) [extracellular] + L-leucine_C6H13NO2 [extracellular] ⇌ L-leucine_C6H13NO2 [cytosol]
   Genes: BAP2 [YBR068C]

48. Valine/tyrosine/tryptophan amino-acid permease (TAT1_3)
   H(+) [extracellular] + L-tryptophan_C11H12N2O2 [extracellular] ⇌ L-tryptophan_C11H12N2O2 [cytosol]
   Genes: TAT1 [YBR069C]

49. Tryptophan permease (TAT2_5)
   H(+) [extracellular] + L-tryptophan_C11H12N2O2 [extracellular] ⇌ L-tryptophan_C11H12N2O2 [cytosol]
   Genes: TAT2 [YOL020W]

50. Valine amino-acid permease (BAP3_6)
   H(+) [extracellular] + L-tryptophan_C11H12N2O2 [extracellular] ⇌ L-tryptophan_C11H12N2O2 [cytosol]
   Genes: BAP3 [YDR046C]

51. Valine/tyrosine/tryptophan amino-acid permease (VAP1_5)
   H(+) [extracellular] + L-tryptophan_C11H12N2O2 [extracellular] ⇌ L-tryptophan_C11H12N2O2 [cytosol]
   Genes: TAT1 [YBR069C]

52. General amino-acid permease GAP1 (GAP1_15)
   H(+) [extracellular] + L-tryptophan_C11H12N2O2 [extracellular] ⇌ L-tryptophan_C11H12N2O2 [cytosol]
   Genes: GAP1 [YKR039W]

53. Leu/Val/Ile amino-acid permease (BAP2_6)
   H(+) [extracellular] + L-tryptophan_C11H12N2O2 [extracellular] ⇌ L-tryptophan_C11H12N2O2 [cytosol]
   Genes: BAP2 [YBR068C]

54. Valine/tyrosine/tryptophan amino-acid permease (TAT1_1)
   H(+) [extracellular] + L-isoleucine_C6H13NO2 [extracellular] ⇌ L-isoleucine_C6H13NO2 [cytosol]
   Genes: TAT1 [YBR069C]

55. Valine amino-acid permease (BAP3_2)
   H(+) [extracellular] + L-isoleucine_C6H13NO2 [extracellular] ⇌ L-isoleucine_C6H13NO2 [cytosol]
   Genes: BAP3 [YDR046C]

56. Valine/tyrosine/tryptophan amino-acid permease (VAP1_3)
   H(+) [extracellular] + L-isoleucine_C6H13NO2 [extracellular] ⇌ L-isoleucine_C6H13NO2 [cytosol]
   Genes: TAT1 [YBR069C]

57. General amino acid permease AGP1 (AGP1_6)
   H(+) [extracellular] + L-isoleucine_C6H13NO2 [extracellular] ⇌ L-isoleucine_C6H13NO2 [cytosol]
   Genes: AGP1 [YCL025C]

58. General amino-acid permease GAP1 (GAP1_10)
   H(+) [extracellular] + L-isoleucine_C6H13NO2 [extracellular] ⇌ L-isoleucine_C6H13NO2 [cytosol]
   Genes: GAP1 [YKR039W]

59. Leu/Val/Ile amino-acid permease (BAP2_2)
   H(+) [extracellular] + L-isoleucine_C6H13NO2 [extracellular] ⇌ L-isoleucine_C6H13NO2 [cytosol]
   Genes: BAP2 [YBR068C]

60. Transport of fatty acids, extracellular (U209_)
   palmitic acid_C16H32O2 [extracellular] → palmitic acid_C16H32O2 [cytosol]

61. Transport of nucleosides and deoxynucleoside, extracellular (U195_)
   H(+) [extracellular] + thymidine_C10H14N2O5 [extracellular] → thymidine_C10H14N2O5 [cytosol]

62. Transport of fatty acids, extracellular (U208_)
   myristic acid_C14H28O2 [extracellular] → myristic acid_C14H28O2 [cytosol]

63. Transport of nucleosides and deoxynucleoside, extracellular (U196_)
   H(+) [extracellular] + deoxyinosine_C10H12N4O4 [extracellular] → deoxyinosine_C10H12N4O4 [cytosol]

64. Transport of dicarboxylates, extracellular (U207_)
   H(+) [extracellular] + fumarate_C4H4O4 [extracellular] ⇌ fumarate_C4H4O4 [cytosol]

65. Transport of nucleosides and deoxynucleoside, extracellular (U193_)
   H(+) [extracellular] + cytidine_C9H13N3O5 [extracellular] → cytidine_C9H13N3O5 [cytosol]

66. Hexose transporter HXT11 (HXT11_4)
   D-fructose_C6H12O6 [extracellular] → D-fructose_C6H12O6 [cytosol]
   Genes: HXT11 [YOL156W]

67. Hexose transporter HXT11 (HXT11_5)
   alpha-D-mannose_C6H12O6 [extracellular] → alpha-D-mannose_C6H12O6 [cytosol]
   Genes: HXT11 [YOL156W]

68. High-affinity glucose transporter HXT2 (HXT2_3)
   alpha-D-mannose_C6H12O6 [extracellular] → alpha-D-mannose_C6H12O6 [cytosol]
   Genes: HXT2 [YMR011W]

69. Hexose transporter HXT11 (HXT11_2)
   alpha-D-glucose_C6H12O6 [extracellular] → alpha-D-glucose_C6H12O6 [cytosol]
   Genes: HXT11 [YOL156W]

70. High-affinity glucose transporter HXT2 (HXT2_2)
   D-fructose_C6H12O6 [extracellular] → D-fructose_C6H12O6 [cytosol]
   Genes: HXT2 [YMR011W]

71. Hexose transporter HXT11 (HXT11_3)
   D-galactose_C6H12O6 [extracellular] → D-galactose_C6H12O6 [cytosol]
   Genes: HXT11 [YOL156W]

72. High-affinity glucose transporter HXT2 (HXT2_1)
   alpha-D-glucose_C6H12O6 [extracellular] → alpha-D-glucose_C6H12O6 [cytosol]
   Genes: HXT2 [YMR011W]

73. Hexose transporter HXT11 (HXT11_1)
   alpha-D-glucose_C6H12O6 [extracellular] → alpha-D-glucose_C6H12O6 [cytosol]
   Genes: HXT11 [YOL156W]

74. Transport of citrate, extracellular (U206_)
   H(+) [extracellular] + citrate_C6H8O7 [extracellular] ⇌ citrate_C6H8O7 [cytosol]

75. Transport of nucleosides and deoxynucleoside, extracellular (U194_)
   inosine_C10H12N4O5 [extracellular] + H(+) [extracellular] → inosine_C10H12N4O5 [cytosol]

76. Hexose transporter HXT15 (HXT15_3)
   alpha-D-mannose_C6H12O6 [extracellular] → alpha-D-mannose_C6H12O6 [cytosol]
   Genes: HXT15 [YDL245C]

77. Hexose transporter HXT15 (HXT15_2)
   D-fructose_C6H12O6 [extracellular] → D-fructose_C6H12O6 [cytosol]
   Genes: HXT15 [YDL245C]

78. Hexose transporter HXT15 (HXT15_1)
   alpha-D-glucose_C6H12O6 [extracellular] → alpha-D-glucose_C6H12O6 [cytosol]
   Genes: HXT15 [YDL245C]

79. Transport of nucleosides and deoxynucleoside, extracellular (U191_)
   H(+) [extracellular] + adenosine_C10H13N5O4 [extracellular] → adenosine_C10H13N5O4 [cytosol]

80. Transport of succinate, extracellular (U205_)
   H(+) [extracellular] + succinate_C4H6O4 [extracellular] ⇌ succinate_C4H6O4 [cytosol]

81. Sugar transporter STL1 (STL1_3)
   L-glutamate_C5H9NO4 [extracellular] ⇌ L-glutamate_C5H9NO4 [cytosol]
   Genes: STL1 [YDR536W]

82. Sugar transporter STL1 (STL1_4)
   L-glutamate_C5H9NO4 [extracellular] ⇌ L-glutamate_C5H9NO4 [cytosol]
   Genes: STL1 [YDR536W]

83. General amino acid permease AGP3 (AGP3_1)
   L-glutamate_C5H9NO4 [extracellular] ⇌ L-glutamate_C5H9NO4 [cytosol]
   Genes: AGP3 [YFL055W]

84. General amino-acid permease GAP1 (GAP1_1)
   L-glutamate_C5H9NO4 [extracellular] ⇌ L-glutamate_C5H9NO4 [cytosol]
   Genes: GAP1 [YKR039W]

85. Dicarboxylic amino acid permease (DIP5_1)
   L-glutamate_C5H9NO4 [extracellular] ⇌ L-glutamate_C5H9NO4 [cytosol]
   Genes: DIP5 [YPL265W]

86. General amino acid permease AGP1 (AGP1_1)
   L-glutamate_C5H9NO4 [extracellular] ⇌ L-glutamate_C5H9NO4 [cytosol]
   Genes: AGP1 [YCL025C]

87. Sugar transporter STL1 (STL1_2)
   D-galactose_C6H12O6 [extracellular] → D-galactose_C6H12O6 [cytosol]
   Genes: STL1 [YDR536W]

88. Sugar transporter STL1 (STL1_1)
   alpha-D-glucose_C6H12O6 [extracellular] → alpha-D-glucose_C6H12O6 [cytosol]
   Genes: STL1 [YDR536W]

89. Transport of nucleosides and deoxynucleoside, extracellular (U192_)
   H(+) [extracellular] + guanosine_C10H13N5O5 [extracellular] → guanosine_C10H13N5O5 [cytosol]

90. Transport of ethanol, extracellular (U204_)
   ethanol_C2H6O [extracellular] ⇌ ethanol_C2H6O [cytosol]

91. Transport of formate, extracellular (U203_)
   formate_CH2O2 [extracellular] ⇌ formate_CH2O2 [cytosol]

92. High-affinity hexose transporter HXT6 (HXT7_1)
   alpha-D-glucose_C6H12O6 [extracellular] → alpha-D-glucose_C6H12O6 [cytosol]
   Genes: HXT7 [YDR342C]

93. High-affinity hexose transporter HXT6 (HXT7_2)
   D-fructose_C6H12O6 [extracellular] → D-fructose_C6H12O6 [cytosol]
   Genes: HXT7 [YDR342C]

94. High-affinity hexose transporter HXT6 (HXT7_3)
   alpha-D-mannose_C6H12O6 [extracellular] → alpha-D-mannose_C6H12O6 [cytosol]
   Genes: HXT7 [YDR342C]

95. Transport of xanthine, extracellular (U202_)
   xanthine_C5H4N4O2 [extracellular] ⇌ xanthine_C5H4N4O2 [cytosol]

96. Transport of hypoxanthine, extracellular (U201_)
   H(+) [extracellular] + hypoxanthine_C5H4N4O [extracellular] ⇌ hypoxanthine_C5H4N4O [cytosol]

97. GABA-specific permease (UGA4_1)
   H(+) [extracellular] + gamma-aminobutyrate_C4H9NO2 [extracellular] → gamma-aminobutyrate_C4H9NO2 [cytosol]
   Genes: UGA4 [YDL210W]

98. GABA-specific permease (UGA4_2)
   H(+) [extracellular] + 5-aminolevulinate_C5H9NO3 [extracellular] → 5-aminolevulinate_C5H9NO3 [cytosol]
   Genes: UGA4 [YDL210W]

99. Transport of nucleosides and deoxynucleoside, extracellular (U200_)
   H(+) [extracellular] + deoxyuridine_C9H12N2O5 [extracellular] → deoxyuridine_C9H12N2O5 [cytosol]

100. Transport of nucleosides and deoxynucleoside, extracellular (U199_)
   H(+) [extracellular] + deoxycytidine_C9H13N3O4 [extracellular] → deoxycytidine_C9H13N3O4 [cytosol]

101. Purine-cytosine permease FCY22 (FCY22_2)
   H(+) [extracellular] + adenine_C5H5N5 [extracellular] → adenine_C5H5N5 [cytosol]
   Genes: FCY22 [YER060W-A]

102. Purine-cytosine permease FCY22 (FCY22_3)
   H(+) [extracellular] + guanine_C5H5N5O [extracellular] ⇌ guanine_C5H5N5O [cytosol]
   Genes: FCY22 [YER060W-A]

103. Purine-cytosine permease FCY2 (FCY2_3)
   H(+) [extracellular] + guanine_C5H5N5O [extracellular] ⇌ guanine_C5H5N5O [cytosol]
   Genes: FCY2 [YER056C]

104. Vitamin B6 transporter TPN1 (YGL186C_3)
   H(+) [extracellular] + guanine_C5H5N5O [extracellular] ⇌ guanine_C5H5N5O [cytosol]
   Genes: TPN1 [YGL186C]

105. Purine-cytosine permease FCY21 (FCY21_3)
   H(+) [extracellular] + guanine_C5H5N5O [extracellular] ⇌ guanine_C5H5N5O [cytosol]
   Genes: FCY21 [YER060W]

106. Purine-cytosine permease FCY22 (FCY22_1)
   H(+) [extracellular] + cytosine_C4H5N3O [extracellular] → cytosine_C4H5N3O [cytosol]
   Genes: FCY22 [YER060W-A]

107. Urea active transporter (DUR3)
   2 H(+) [extracellular] + urea_CH4N2O [extracellular] ⇌ urea_CH4N2O [cytosol]
   Genes: DUR3 [YHL016C]

108. Fatty acid permease (Uc24_)
   C24 acid [extracellular] → C24 acid [cytosol]

109. Transport of sucrose, extracellular (U154_)
   H(+) [extracellular] + sucrose_C12H22O11 [extracellular] → sucrose_C12H22O11 [cytosol]

110. General amino acid permease AGP2 (AGP2)
   carnitinium_C7H15NO3 [extracellular] ⇌ carnitinium_C7H15NO3 [cytosol]
   Genes: AGP2 [YBR132C]

111. General amino acid permease AGP3 (AGP3_2)
   H(+) [extracellular] + L-aspartate_C4H7NO4 [extracellular] ⇌ L-aspartate_C4H7NO4 [cytosol]
   Genes: AGP3 [YFL055W]

112. General amino-acid permease GAP1 (GAP1_5)
   H(+) [extracellular] + L-aspartate_C4H7NO4 [extracellular] ⇌ L-aspartate_C4H7NO4 [cytosol]
   Genes: GAP1 [YKR039W]

113. Dicarboxylic amino acid permease (DIP5_4)
   H(+) [extracellular] + L-aspartate_C4H7NO4 [extracellular] ⇌ L-aspartate_C4H7NO4 [cytosol]
   Genes: DIP5 [YPL265W]

114. General amino acid permease AGP3 (AGP3_3)
   H(+) [extracellular] + L-serine_C3H7NO3 [extracellular] ⇌ L-serine_C3H7NO3 [cytosol]
   Genes: AGP3 [YFL055W]

115. General amino acid permease AGP1 (AGP1_12)
   H(+) [extracellular] + L-serine_C3H7NO3 [extracellular] ⇌ L-serine_C3H7NO3 [cytosol]
   Genes: AGP1 [YCL025C]

116. Dicarboxylic amino acid permease (DIP5_7)
   H(+) [extracellular] + L-serine_C3H7NO3 [extracellular] ⇌ L-serine_C3H7NO3 [cytosol]
   Genes: DIP5 [YPL265W]

117. High-affinity glutamine permease (GNP1_6)
   H(+) [extracellular] + L-serine_C3H7NO3 [extracellular] ⇌ L-serine_C3H7NO3 [cytosol]
   Genes: GNP1 [YDR508C]

118. General amino-acid permease GAP1 (GAP1_18)
   H(+) [extracellular] + L-serine_C3H7NO3 [extracellular] ⇌ L-serine_C3H7NO3 [cytosol]
   Genes: GAP1 [YKR039W]

119. Transport of a-methylglucoside, extracellular (U156_)
   methylglucoside_C7H14O6 [extracellular] ⇌ methylglucoside_C7H14O6 [cytosol]

120. Thiamine transporter (THI7)
   H(+) [extracellular] + thiamin_C12H17N4OS [extracellular] → thiamin_C12H17N4OS [cytosol]
   Genes: THI7 [YLR237W]

121. acetate transport via proton symport (BPH1)
   acetate_C2H4O2 [extracellular] + H(+) [extracellular] ⇌ acetate_C2H4O2 [cytosol]
   Genes: BPH1 [YCR032W]

122. Acetate transporter (ADY2)
   acetate_C2H4O2 [extracellular] + H(+) [extracellular] ⇌ acetate_C2H4O2 [cytosol]
   Genes: ADY2 [YCR010C]

123. Transport of arabinose (low affinity), extracellular (U158_)
   D-arabinose_C5H10O5 [extracellular] ⇌ D-arabinose_C5H10O5 [cytosol]

124. Transport of sorbose, extracellular (U157_)
   sorbose_C6H12O6 [extracellular] ⇌ sorbose_C6H12O6 [cytosol]

125. S-methylmethionine permease 1 (MMP1)
   H(+) [extracellular] + S-methyl-L-methionine_C6H13NO2S [extracellular] → S-methyl-L-methionine_C6H13NO2S [cytosol]
   Genes: MMP1 [YLL061W]

126. Fatty acid permease (Uc26_)
   C26 acid [extracellular] → C26 acid [cytosol]

127. Low-affinity methionine permease (MUP3)
   H(+) [extracellular] + L-methionine_C5H11NO2S [extracellular] ⇌ L-methionine_C5H11NO2S [cytosol]
   Genes: MUP3 [YHL036W]

128. High-affinity methionine permease (MUP1)
   H(+) [extracellular] + L-methionine_C5H11NO2S [extracellular] ⇌ L-methionine_C5H11NO2S [cytosol]
   Genes: MUP1 [YGR055W]

129. Valine amino-acid permease (BAP3_4)
   H(+) [extracellular] + L-methionine_C5H11NO2S [extracellular] ⇌ L-methionine_C5H11NO2S [cytosol]
   Genes: BAP3 [YDR046C]

130. High-affinity glutamine permease (GNP1_5)
   H(+) [extracellular] + L-methionine_C5H11NO2S [extracellular] ⇌ L-methionine_C5H11NO2S [cytosol]
   Genes: GNP1 [YDR508C]

131. General amino acid permease AGP1 (AGP1_8)
   H(+) [extracellular] + L-methionine_C5H11NO2S [extracellular] ⇌ L-methionine_C5H11NO2S [cytosol]
   Genes: AGP1 [YCL025C]

132. General amino-acid permease GAP1 (GAP1_12)
   H(+) [extracellular] + L-methionine_C5H11NO2S [extracellular] ⇌ L-methionine_C5H11NO2S [cytosol]
   Genes: GAP1 [YKR039W]

133. Leu/Val/Ile amino-acid permease (BAP2_4)
   H(+) [extracellular] + L-methionine_C5H11NO2S [extracellular] ⇌ L-methionine_C5H11NO2S [cytosol]
   Genes: BAP2 [YBR068C]

134. Proline-specific permease (PUT4_3)
   H(+) [extracellular] + L-proline_C5H9NO2 [extracellular] ⇌ L-proline_C5H9NO2 [cytosol]
   Genes: PUT4 [YOR348C]

135. General amino-acid permease GAP1 (GAP1_14)
   H(+) [extracellular] + L-proline_C5H9NO2 [extracellular] ⇌ L-proline_C5H9NO2 [cytosol]
   Genes: GAP1 [YKR039W]

136. Proline-specific permease (PUT4_4)
   H(+) [extracellular] + gamma-aminobutyrate_C4H9NO2 [extracellular] → gamma-aminobutyrate_C4H9NO2 [cytosol]
   Genes: PUT4 [YOR348C]

137. Proline-specific permease (PUT4_1)
   H(+) [extracellular] + L-alanine_C3H7NO2 [extracellular] ⇌ L-alanine_C3H7NO2 [cytosol]
   Genes: PUT4 [YOR348C]

138. Tryptophan permease (TAT2_1)
   H(+) [extracellular] + L-alanine_C3H7NO2 [extracellular] ⇌ L-alanine_C3H7NO2 [cytosol]
   Genes: TAT2 [YOL020W]

139. General amino-acid permease GAP1 (GAP1_2)
   H(+) [extracellular] + L-alanine_C3H7NO2 [extracellular] ⇌ L-alanine_C3H7NO2 [cytosol]
   Genes: GAP1 [YKR039W]

140. Dicarboxylic amino acid permease (DIP5_2)
   H(+) [extracellular] + L-alanine_C3H7NO2 [extracellular] ⇌ L-alanine_C3H7NO2 [cytosol]
   Genes: DIP5 [YPL265W]

141. General amino acid permease AGP1 (AGP1_2)
   H(+) [extracellular] + L-alanine_C3H7NO2 [extracellular] ⇌ L-alanine_C3H7NO2 [cytosol]
   Genes: AGP1 [YCL025C]

142. Proline-specific permease (PUT4_2)
   H(+) [extracellular] + glycine_C2H5NO2 [extracellular] ⇌ glycine_C2H5NO2 [cytosol]
   Genes: PUT4 [YOR348C]

143. Tryptophan permease (TAT2_3)
   H(+) [extracellular] + glycine_C2H5NO2 [extracellular] ⇌ glycine_C2H5NO2 [cytosol]
   Genes: TAT2 [YOL020W]

144. General amino-acid permease GAP1 (GAP1_7)
   H(+) [extracellular] + glycine_C2H5NO2 [extracellular] ⇌ glycine_C2H5NO2 [cytosol]
   Genes: GAP1 [YKR039W]

145. Dicarboxylic amino acid permease (DIP5_5)
   H(+) [extracellular] + glycine_C2H5NO2 [extracellular] ⇌ glycine_C2H5NO2 [cytosol]
   Genes: DIP5 [YPL265W]

146. Transport of deoxycytidine, extracellular (U183_)
   H(+) [extracellular] + deoxycytidine_C9H13N3O4 [extracellular] → deoxycytidine_C9H13N3O4 [cytosol]

147. Transport of deoxyuridine, extracellular (U184_)
   H(+) [extracellular] + deoxyuridine_C9H12N2O5 [extracellular] → deoxyuridine_C9H12N2O5 [cytosol]

148. Tryptophan permease (TAT2_2)
   H(+) [extracellular] + L-cysteine_C3H7NO2S [extracellular] ⇌ L-cysteine_C3H7NO2S [cytosol]
   Genes: TAT2 [YOL020W]

149. Valine amino-acid permease (BAP3_1)
   H(+) [extracellular] + L-cysteine_C3H7NO2S [extracellular] ⇌ L-cysteine_C3H7NO2S [cytosol]
   Genes: BAP3 [YDR046C]

150. Valine/tyrosine/tryptophan amino-acid permease (VAP1_1)
   H(+) [extracellular] + L-cysteine_C3H7NO2S [extracellular] ⇌ L-cysteine_C3H7NO2S [cytosol]
   Genes: TAT1 [YBR069C]